CTP biosynthesis via de novo pathway in Rickettsia rickettsii (strain Sheila Smith)

Class: Pyrimidine metabolism

Sub-pathway: UDP from UMP (UMPK route)
Step 1 of 1: Uridylate kinase, gene pyrH (A1G_01120), UniProt A8GQY1, EC 2.7.4.22
  UMP + ATP = UDP + ADP [RHEA:24400]
  Regulation: Inhibited by UTP.
  Location: Cytoplasm
  Function: Catalyzes the reversible phosphorylation of UMP to UDP.
  Evidence for the pathway: by sequence model

Sub-pathway: CTP from UDP
Step 2 of 2: CTP synthase, gene pyrG (A1G_02970), UniProt A8GRV6, EC 6.3.4.2
  UTP + L-glutamine + ATP + H2O = CTP + L-glutamate + ADP + phosphate + 2 H(+) [RHEA:26426]
  L-glutamine + H2O = L-glutamate + NH4(+) [RHEA:15889]
  UTP + NH4(+) + ATP = CTP + ADP + phosphate + 2 H(+) [RHEA:16597]
  Regulation: Allosterically activated by GTP, when glutamine is the substrate; GTP has no effect on the reaction when ammonia is the substrate. The allosteric effector GTP functions by stabilizing the protein conformation that binds the tetrahedral intermediate(s) formed during glutamine hydrolysis. Inhibited by the product CTP, via allosteric rather than competitive inhibition.
  Evidence for the pathway: by sequence model
